aurofusarin biosynthesis

Organisms with evidence: Fusarium graminearum
Source: MetaCyc
The source copy stores no step order; order and directions below are inferred from shared metabolites.

Identifier: PWY-7695
Pathway class: Polyketide Biosynthesis
Expected taxonomic range: Fungi

Steps:
1. acetyl-CoA + 6 malonyl-CoA + a soluble [acyl-carrier protein] + 6 H+ => a 3,5,7,9,11,13-hexaoxotetradecanoyl-[acp] + 7 coenzyme A + 6 CO2 (EC 2.3.1.-; RXN-16920)
   enzyme: YWA1 synthase [Gibberella zeae], encoded by PKS12 (Q66SY0)
   follows step 2
2. a 3,5,7,9,11,13-hexaoxotetradecanoyl-[acp] => YWA1 + a soluble [acyl-carrier protein] + H2O (EC 2.3.1.-; RXN-16921)
   enzyme: YWA1 synthase [Gibberella zeae], encoded by PKS12 (Q66SY0)
3. YWA1 => nor-rubrofusarin + H2O (EC 4.2.1.-; RXN-16922)
   enzyme: YWA1 dehydratase [Gibberella zeae], encoded by aurZ (FG02325)
4. S-adenosyl-L-methionine + nor-rubrofusarin => rubrofusarin + S-adenosyl-L-homocysteine + H+ (EC 2.1.1.-; RXN-16923)
   enzyme: nor-rubrofusarin O-methyltransferase [Gibberella zeae], encoded by aurJ (FG02326)
5. rubrofusarin + NAD(P)H + H+ + oxygen => 9-hydroxyrubrofusarin + NAD(P)+ + H2O (EC 1.14.13.-; RXN-16924)
   enzyme: rubrofusarin 9-hydroxylase [Gibberella zeae], encoded by aurF (FG02327); cofactors: FAD
6. 2 9-hydroxyrubrofusarin + oxygen + NAD(P)H + H+ => dimeric 9-hydroxyrubrofusarin + NAD(P)+ + 2 H2O (EC 1.14.19.-; RXN-16925)
   enzyme: dimeric 9-hydroxy-rubrofusarin synthase [Gibberella zeae], encoded by gip1 (FG02328)
7. dimeric 9-hydroxyrubrofusarin + 2 NAD(P)+ => aurofusarin + 2 NAD(P)H + 2 H+ (EC 1.1.1.-; RXN-16926)
   enzyme: dimeric 9-hydroxyrubrofusarin dehydrogenase [Gibberella zeae], encoded by aurO (FG02321)

Genes (6): PKS12, aurZ, aurJ, aurF, gip1, aurO
